EBV-driven 1C pathway drives nucleotide and glutathione synthesis
Epstein–Barr virus oncoprotein–driven B cell metabolism remodeling. Eric M. Burton, et al. PLoS Pathog. 2022 Feb;18(2):e1010254. PMC8809547, F2

EBNA2 and MYC induce the 1C, glycolysis, and de novo serine synthesis pathways in B cells. They also up-regulate plasma membrane abundance of the GLUT1 and ASCT1/2 transporters to increase glucose and serine import, respectively. Serine pools are further expanded by the de novo serine synthesis pathway, which metabolizes the glycolysis product 3-PG into serine and generate NADH and αKG byproducts. EBV also supports mitochondrial 1C metabolism via up-regulation of the SLC25A32 serine and SFXN1 folate transporters. Mitochondrial 1C metabolism converts serine into glycine, NADPH, and a serine-derived carbon unit (red ball), which is shuttled into the cytosol for use in purine and thymidylate biosynthesis. The carbon-loaded 1C folate carriers 5-10-meTHF and 10-CHO-THF are shown. 1C, one-carbon; 3-PG, 3-phosphoglycerate; 3-PHP, 3-phosphohydroxypyruvate; P-ser, 3-phosphoserine; 5-10-meTHF, 5-10-methylenetetrahydrofolate; 10-CHO-THF, 10-formyl THF; EBNA2, Epstein–Barr nuclear antigen 2; EBV, Epstein–Barr virus.

Candidate Homo sapiens genes, from OCR of the figure and alias matching: PHGDH, PSAT1, PSPH, MTHFD1, SLC25A32, SFXN1, SHMT2, MTHFD2, MTHFD1L
Candidate Mus musculus genes, from OCR of the figure and alias matching: Phgdh, Psat1, Psph, Mthfd1, Slc25a32, Sfxn1, Shmt2, Mthfd2, Mthfd1l
